Organism: Bacillus subtilis 168
Source: DBTBS 4.1
Positions: relative to the transcription start

Activated targets (37):
- cheV, coupling protein and response regulator for CheA activity in response to attractants (chemotaxis): site GCTGCCATTCACTTTTTACAAATTACGCCGATATATACAGTACAATACT at -41:+8, Fredrick KL & Helmann JD (1994): PE DB RG, in-vitro transcription
- degR, activator of degradative enzymes (aprE, nprE, sacB) production or activity: site CAAAATAGAAAAGAAAATAAAAATAAGCCGATATAACTATTGAACCAGA at -41:+8, Helmann JD, et al. (1988): Genetics and Biotechnology of Bacilli, Vol. 2, pp. 189-193: in-vitro transcription; Ogura M, et al. (1996): RG DB PE
Operon dltABCDE
  - dltA, D-alanine:D-alanyl-carrier protein ligase subunit: site ATAAAGATTCATTTTCAAAAACATACGCCGATATATTAATTTGAGGGA, Perego M, et al. (1995): DB RG
- epr, extracellular serine protease: site CCTTCTTACTATTAATCTCTCTTTTTTTCTCCGATATATATATCAAACATC at -43:+8, Dixit M, et al. (2002): PE
Operon fla-che
  - flgB, flagellar component of cell-proximal portion of basal-body rod: site CATTTTTCTTCAAAAAGTTTCAAAAATGCCGAAAAGAAAGGAGAAAAAACAG at -41:+11, Gilman MZ, et al. (1984): RNA probes; Estacio W, et al. (1998): PE
- hag, flagellin protein: site TTTTGTATTAACAAAATCAGAGACAATCCGATATTAATGATGTAGC at -40:+6, Mirel DB & Chamberlin MJ (1989): PE DB NB
Operon lytABC
  - lytA, membrane bound lipoprotein: site TTTTTCTTTAAAATATAAAATAGGTTGACGATAAAATATAATGAGGTGA at -42:+7, Lazarevic V, et al. (1992): PE DB; Kuroda A & Sekiguchi J (1993): PE RG
- lytD, exported N-acetylglucosaminidase (major autolysin) (CWBP90): site TTCACCTATAAATGAAGCATGCGCGTGCCGATAAATAAACTAGTTTTATA at -41:+9, Rashid MH, et al. (1995): DB, SDS-PAGE; Margot P, et al. (1994): PE DB
- lytF, gamma-D-glutamate-meso-diaminopimelate muropeptidase (major autolysin, vegetative): site TAAAAAGGCAAAACGATGAGACAAATGTGCCGATATAAAAAAGAAACAGCAAAT at -42:+12, Margot P, et al. (1999): DB SDS-PAGE; Ohnishi R, et al. (1999): PE DB NB
Operon tlpA-mcpA
  - mcpA, methyl-accepting chemotaxis protein: site TTTTGCTGTATATATTTACCCATTTCCAGCCGATATGAAGGGTAGCATAAAA, Hanlon DW & Ordal GW (1994): HM
  - tlpA, methyl-accepting chemotaxis protein (membrane curvature dependent localisation): site TTTCAATGTAATTTAAAGGAAGATCCGCCGATATAATTTGTAAATTATT, Hanlon DW & Ordal GW (1994): HM
- mcpB, methyl-accepting chemotaxis protein: site TTTTATTTTAAAACTTTTTTAAGCAGCCGATATATACTGTATCA, Hanlon DW & Ordal GW (1994): HM
- mcpC, methyl-accepting chemotaxis protein: site TTTGATTATTCATTTTTCAAACGAAAGGGCCGATATAGAAATTAGGAGGGGA at -43:+9, Muller J, et al. (1997): PE DB RG
Operon motAB
  - motA, motility protein A; MotA component of the H+-coupled stator flagellum complex: site AATGTCCCTAAAGTTCCGGGCACCAAAACCGATATTAACCATAGACA at -42:+5, Gilman MZ, et al. (1981): S1 RO, in-vitro transcription; Gilman MZ & Chamberlin ML (1982): S1
  - motB, motility protein B; MotB component of the H+-coupled stator flagellum complex
Operon nfrA-ywcH
  - nfrA: site TTTCACTTTTGAGATCACTTTTTTTCGGATATGATAAAAAGTGATA at -41:+5, Moch C, et al. (1998): PE SDM HM
  - ywcH, putative monooxygenase
Operon yqxD-dnaG-sigA
  - sigA, RNA polymerase major sigma-43 factor (sigma-A): site CTTCTTTGGCTCAAGAAATCGTTACATTGAACCGATCTTTAAAATAACTGGAG, Wang LF, et al. (1985): HM; Briat JF, et al. (1985): S1
- tlpB, methyl-accepting chemotaxis protein: site TTTTTTATTAAACCTTTTATCCTAGTTTGACGATATTAGATTTATCT, Hanlon DW & Ordal GW (1994): HM
- tlpC, methyl-accepting chemotaxis protein (plant colonization): site CTAAAATAAAACTTTAAACCCAAAAACCCGATAAGTAATATGACCTGC, Hanlon DW, et al. (1994): HM SDS-PAGE
- ybdO, putative phage protein; prophage region 1: site TTTGAGGTTAATATATACATTATATTCGCCGATAAAAAAGAATAAGAGAGAATAC, Serizawa M, et al. (2004): AR NB
Operon yfmTS
  - yfmT: site TGAACCGATAGAAAAAATAGATTCGCCCATATTTTGATTTGCGGTTATAAAGGAG, Serizawa M, et al. (2004): AR NB
  - yfmS, chemotaxis sensory transducer (sensed target unknown)
- hemAT, heme-based dioxygen sensor: site TCTGCAGCTTCATTCATGTTTCCCTTGGCCGATAAAAAAGAAAAAGGCT, Serizawa M, et al. (2004): AR NB
- yjbJ: site GCCCGCTTTCAAGTTTCAGTTCTTTGCTCAGCCAATATACAAACGGTCTGACA, Serizawa M, et al. (2004): Master's thesis, Rho Ohnishi, Shinshu University
Operon yjcPQ
  - yjcP, conserved hypothetical protein: phage island: site CAAATTGTTAATCGATAACTTTTCATTCCCGATATTAAAAATGGGAGT, Serizawa M, et al. (2004): AR NB
  - yjcQ, conserved hypothetical protein; phage island
- yjfB, hypothetical protein: site TTTCACTGTAAAATCATACAAACCCGCCGATAGGTAAGGCATAGGAGGTG, Serizawa M, et al. (2004): AR NB
- ylqB, conserved exported protein of unknown function: site AAATACGCTAAATATCATCCAATTTATTCCGATATTGTATATGAACCCTA, Serizawa M, et al. (2004): AR NB
- yoaH, putative methyl-accepting chemotaxis protein: site TATCACTATAAAACTTGATAACACGTGTCGATATTATGGACATGAGC, Serizawa M, et al. (2004): AR NB
- yscB, putative lipoprotein: site AAGAAATGTAAAACAAAGTTAATCTCTGACCGATATAAGGAGCAGAAGGGAGCCTGA, Serizawa M, et al. (2004): AR NB
Operon yvyC-fliDST
  - yvyC, putative flagellar protein of unknown function: site ATATGTGTAATCTTATCTCGACTTAGTCGATATAAACGATAGATT at -41:+4, Chen L & Helmann JD (1994): RG DB; Singer V (1987): Ph.D. thesis. University of California, Berkeley: PE?
  - fliD, flagellar hook-associated capping protein 2 (HAP2)
  - fliS, flagellar assembly protein FliS
  - fliT, flagellar assembly protein FliT involved in control of flagella expression
Operon comFABC-yvyF-flgM-yvyG-flgKL
  - yvyF, putative transcriptional regulator of flagella formation: site AGAAGCTAAATGATTCTGTTTTTATGCCGATATAATCACTAGAAA at -40:+5, Gilman MZ, et al. (1981): S1 RO, in-vitro transcription; Gilman MZ & Chamberlin ML (1982): S1; Mirel DB, et al. (1994): RO
- yxkC, hypothetical protein: site ATATTGACTAAGAGAAATAATATAGGCATTATAGTACATATGTTTCGTAC, Serizawa M, et al. (2004): AR NB

Regulon: SigD regulon
RNA polymerase Sigma-28 factor (Sigma D). Autolytic enzymes; defect in flagellar synthesis.
Regulator gene: RNA polymerase sigma-28 factor (sigma-D)
Consensus sequence: TAAA(-35)-N15-GCCGATAT(-10)
